Possible Homo sapiens genes, matched automatically to the figure's text: SIRT1, NFKB1, NFKB2, REL, RELA, RELB, LILRB1

Caption: Selected signaling pathways (Nrf2, SIRT1, and NF-κB) influenced by miRNAs in situations with oxidative stress. ROS either inhibit or induce miRNA expression level. This leads to subsequent regulation of their target genes. Upper arrow represents increase of oxidative stress/activation of signaling pathway.
Paper: Oxidative Stress-Responsive MicroRNAs in Heart Injury. Branislav Kura, et al. Int J Mol Sci. 2020 Jan;21(1):358. PMC6981696, F2
Pathway figure: Selected signaling pathways (Nrf2, SIRT1, and NFKB) influenced by miRNAs in situations with oxidative stress
